MNXR179817: R_R05376_c

Reaction: bis(4-chlorophenyl)acetic acid (MNXM5077) = 4,4'-dichlorodiphenylmethane (MNXM6857) + carbon monoxide(1+) (MNXM726638)
Not balanced or not checked.
Compounds:
- bis(4-chlorophenyl)acetic acid (MNXM5077; chebi:28139), C14H10Cl2O2, charge 0, SMILES O=C(O)C(C1=CC=C(Cl)C=C1)C1=CC=C(Cl)C=C1
- 4,4'-dichlorodiphenylmethane (MNXM6857; chebi:28763), C13H10Cl2, charge 0, SMILES ClC1=CC=C(CC2=CC=C(Cl)C=C2)C=C1
- carbon monoxide(1+) (MNXM726638; chebi:58072), CHO, charge 1, SMILES [H]C#[O+]

The same reaction in each source database:
- ModelSEED rxn31472 (R_R05376_c): DDA = CO + DDM
